Fatty acid biosynthesis, initiation
KEGG module M00082
Class: Pathway modules > Lipid metabolism > Fatty acid metabolism

## Reaction steps
1. Acetyl-CoA => Malonyl-CoA. ATP + Acetyl-CoA + HCO3- <=> ADP + Orthophosphate + Malonyl-CoA (R00742, EC 6.4.1.2); catalysed by acetyl-CoA carboxylase, biotin carboxylase subunit (accC, K01961), acetyl-CoA carboxylase carboxyl transferase subunit alpha (accA, K01962), acetyl-CoA carboxylase carboxyl transferase subunit beta (accD, K01963), acetyl-CoA carboxylase biotin carboxyl carrier protein (accB, bccP, K02160), acetyl-CoA carboxylase / biotin carboxylase 1 (ACACA, K11262), acetyl-CoA/propionyl-CoA/long-chain acyl-CoA carboxylase, biotin carboxylase, biotin carboxyl carrier protein (bccA, pccA, K11263), acetyl-CoA/propionyl-CoA carboxylase carboxyl transferase subunit (accD6, K18472). Genes: human ACACA, ACACB; budding yeast HFA1, ACC1; Arabidopsis CAC2, CAC3, accD, BCCP2, CAC1, ACC1, ACC2; E. coli accC, accA, accD, accB.
2. Malonyl-CoA => Malonyl-[acyl-carrier protein]. Malonyl-CoA + Acyl-carrier protein <=> CoA + Malonyl-[acyl-carrier protein] (R01626, EC 2.3.1.39, 2.3.1.85, 2.3.1.86); catalysed by [acyl-carrier-protein] S-malonyltransferase (fabD, MCAT, K00645), fatty acid synthase, animal type (FASN, K00665), fatty acid synthase subunit beta, fungi type (FAS1, K00668), fatty acid synthase, bacteria type (fas, K11533). Genes: human MCAT, FASN; budding yeast MCT1, FAS1; Arabidopsis EMB3147; E. coli fabD.
3. From the substrate of step 1: Acetyl-CoA => Acetyl-[acyl-carrier protein]. Acetyl-CoA + Acyl-carrier protein <=> CoA + Acetyl-[acyl-carrier protein] (R01624, EC 2.3.1.38, 2.3.1.85, 2.3.1.86); catalysed by fatty acid synthase, animal type (FASN, K00665), fatty acid synthase subunit beta, fungi type (FAS1, K00668), fatty acid synthase, bacteria type (fas, K11533). Genes: human FASN; budding yeast FAS1.
4. Acetyl-[acyl-carrier protein] + Malonyl-[acyl-carrier protein] => Acetoacetyl-[acp]. Acetyl-[acyl-carrier protein] + Malonyl-[acyl-carrier protein] <=> Acetoacetyl-[acp] + CO2 + Acyl-carrier protein (R04355, EC 2.3.1.179, 2.3.1.41, 2.3.1.85); catalysed by fatty acid synthase, animal type (FASN, K00665), fatty acid synthase subunit alpha, fungi type (FAS2, K00667), fatty acid synthase, bacteria type (fas, K11533). Genes: human FASN; budding yeast FAS2.
Alternative to steps 3-4: Acetyl-CoA + Malonyl-[acyl-carrier protein] => Acetoacetyl-[acp]. Acetyl-CoA + Malonyl-[acyl-carrier protein] <=> Acetoacetyl-[acp] + CoA + CO2 (R10707, EC 2.3.1.180); catalysed by 3-oxoacyl-[acyl-carrier-protein] synthase III (fabH, K00648), acetoacetyl-[acyl-carrier protein] synthase (fabY, K18473). Genes: Arabidopsis KAS_III; E. coli fabH.

## Required orthologs, block by block
1. acetyl-CoA carboxylase / biotin carboxylase 1 (ACACA, K11262) or [complex of [[complex of acetyl-CoA carboxylase biotin carboxyl carrier protein (accB, bccP, K02160) + acetyl-CoA carboxylase, biotin carboxylase subunit (accC, K01961)] or acetyl-CoA/propionyl-CoA/long-chain acyl-CoA carboxylase, biotin carboxylase, biotin carboxyl carrier protein (bccA, pccA, K11263)] + [[complex of acetyl-CoA carboxylase carboxyl transferase subunit alpha (accA, K01962) + acetyl-CoA carboxylase carboxyl transferase subunit beta (accD, K01963)] or acetyl-CoA/propionyl-CoA carboxylase carboxyl transferase subunit (accD6, K18472)]]
2. fatty acid synthase, animal type (FASN, K00665) or [complex of fatty acid synthase subunit alpha, fungi type (FAS2, K00667) + fatty acid synthase subunit beta, fungi type (FAS1, K00668)] or fatty acid synthase, bacteria type (fas, K11533) or [[acyl-carrier-protein] S-malonyltransferase (fabD, MCAT, K00645), then [3-oxoacyl-[acyl-carrier-protein] synthase III (fabH, K00648) or acetoacetyl-[acyl-carrier protein] synthase (fabY, K18473)]]

## Logical definition
(K11262,(K02160+K01961,K11263)+(K01962+K01963,K18472)) (K00665,K00667+K00668,K11533,(K00645 (K00648,K18473)))

## Pathways
Fatty acid biosynthesis (map00061)
Metabolic pathways (map01100)
Fatty acid metabolism (map01212)
